Reaction: H(+) (MNXM1) [side 1] + ADP (MNXM40333) [side 1] + octyl alpha-D-mannopyranoside (MNXM65379) [side 2] + phosphate (MNXM9) [side 1] = ATP (MNXM3) [side 1] + octyl alpha-D-mannopyranoside (MNXM65379) [side 1] + H2O (WATER) [side 1]
Mass and charge balanced. Transport between compartments.
Compounds:
- H(+) (MNXM1; mnx:PROTON), H, charge 1, SMILES [H+]
- ADP (MNXM40333; chebi:456216), C10H12N5O10P2, charge -3, SMILES NC1=NC=NC2=C1N=CN2[C@@H]1O[C@H](COP(=O)([O-])OP(=O)([O-])[O-])[C@@H](O)[C@H]1O
- octyl alpha-D-mannopyranoside (MNXM65379; metacycM:CPD0-1050), C14H28O6, charge 0, SMILES CCCCCCCCO[C@H]1O[C@H](CO)[C@@H](O)[C@H](O)[C@@H]1O
- phosphate (MNXM9; chebi:43474), HO4P, charge -2, SMILES [H]OP(=O)([O-])[O-]
- ATP (MNXM3; chebi:30616), C10H12N5O13P3, charge -4, SMILES NC1=NC=NC2=C1N=CN2[C@@H]1O[C@H](COP(=O)([O-])OP(=O)([O-])OP(=O)([O-])[O-])[C@@H](O)[C@H]1O
- H2O (WATER; mnx:WATER), H2O, charge 0, SMILES [H]O[H]

The same reaction in each source database:
- ModelSEED: H2O [inside] + ATP [inside] + Manp-alpha-octyl [inside] = ADP [inside] + Phosphate [inside] + H+ [inside] + Manp-alpha-octyl [outside]

Names: ATP phosphohydrolase (lipopolysaccharide-exporting); 3.6.3.39-RXN.cp.metaexp.CPD0-1050_CPD0-1050; lipopolysaccharide-transporting ATPase
EC numbers: 3.6.3.39 (Transferred entry: 7.5.2.5)
Source identifiers: ModelSEED rxn18684
MetaNetX MNXR174990
